Sphingolipid metabolism in Bos taurus (Bovine)

Class: Sphingolipid metabolism

Member: Lysosomal acid glucosylceramidase, gene GBA1, UniProt Q2KHZ8, EC 3.2.1.45, 2.4.1.-, 3.2.1.-, 3.2.1.46
  a beta-D-glucosyl-(1<->1')-N-acylsphing-4-enine + H2O => an N-acylsphing-4-enine + D-glucose [RHEA:13269]
  a beta-D-galactosyl-(1<->1')-N-acylsphing-4-enine + H2O => D-galactose + an N-acylsphing-4-enine [RHEA:14297]
  cholesteryl 3-beta-D-glucoside + H2O => cholesterol + D-glucose [RHEA:11956]
  a beta-D-glucosyl-(1<->1')-N-acylsphing-4-enine + cholesterol <=> cholesteryl 3-beta-D-glucoside + an N-acylsphing-4-enine [RHEA:58264]
  beta-D-glucosyl-N-(9Z-octadecenoyl)-sphing-4E-enine + cholesterol <=> N-(9Z-octadecenoyl)-sphing-4-enine + cholesteryl 3-beta-D-glucoside [RHEA:58324]
  beta-D-glucosyl-N-octanoylsphing-4E-enine + cholesterol <=> N-octanoylsphing-4-enine + cholesteryl 3-beta-D-glucoside [RHEA:70303]
  beta-D-glucosyl-N-dodecanoylsphing-4-enine + cholesterol <=> N-dodecanoylsphing-4-enine + cholesteryl 3-beta-D-glucoside [RHEA:70307]
  beta-D-glucosyl-(1<->1)-N-octadecanoylsphing-4-enine + cholesterol <=> cholesteryl 3-beta-D-glucoside + N-octadecanoylsphing-4-enine [RHEA:70311]
  beta-D-glucosyl-(1<->1')-N-(15Z-tetracosenoyl)-sphing-4-enine + cholesterol <=> N-(15Z-tetracosenoyl)-sphing-4-enine + cholesteryl 3-beta-D-glucoside [RHEA:70315]
  a beta-D-galactosyl-(1<->1')-N-acylsphing-4-enine + cholesterol <=> cholesteryl 3-beta-D-galactoside + an N-acylsphing-4-enine [RHEA:70235]
  1-(beta-D-galactosyl)-N-dodecanoylsphing-4-enine + cholesterol <=> cholesteryl 3-beta-D-galactoside + N-dodecanoylsphing-4-enine [RHEA:70255]
  a beta-D-xylosyl-(1<->1')-N-acylsphing-4-enine + cholesterol => cholesteryl 3-beta-D-xyloside + an N-acylsphing-4-enine [RHEA:70239]
  beta-D-xylosyl-(1<->1')-N-(9Z-octadecenoyl)-sphing-4-enine + cholesterol => cholesteryl 3-beta-D-xyloside + N-(9Z-octadecenoyl)-sphing-4-enine [RHEA:70251]
  Location: Lysosome membrane; Peripheral membrane protein; Lumenal side
  Function: Glucosylceramidase that catalyzes, within the lysosomal compartment, the hydrolysis of glucosylceramides/GlcCers (such as beta-D-glucosyl-(1<->1')-N-acylsphing-4-enine) into free ceramides (such as N-acylsphing-4-enine) and glucose. Plays a central role in the degradation of complex lipids and the turnover of cellular membranes. Through the production of ceramides, participates in the PKC-activated salvage pathway of ceramide formation. Catalyzes the glucosylation of cholesterol, through a transglucosylation reaction where glucose is transferred from GlcCer to cholesterol. GlcCer containing mono-unsaturated fatty acids (such as beta-D-glucosyl-N-(9Z-octadecenoyl)-sphing-4-enine) are preferred as glucose donors for cholesterol glucosylation when compared with GlcCer containing same chain length of saturated fatty acids (such as beta-D-glucosyl-N-octadecanoyl-sphing-4-enine). Under specific conditions, may alternatively catalyze the reverse reaction, transferring glucose from cholesteryl 3-beta-D-glucoside to ceramide. Can also hydrolyze cholesteryl 3-beta-D-glucoside producing glucose and cholesterol. Catalyzes the hydrolysis of galactosylceramides/GalCers (such as beta-D-galactosyl-(1<->1')-N-acylsphing-4-enine), as well as the transfer of galactose between GalCers and cholesterol in vitro, but with lower activity than with GlcCers. Contrary to GlcCer and GalCer, xylosylceramide/XylCer (such as beta-D-xyosyl-(1<->1')-N-acylsphing-4-enine) is not a good substrate for hydrolysis, however it is a good xylose donor for transxylosylation activity to form cholesteryl 3-beta-D-xyloside.
  Evidence for the pathway: by similarity
